Possible Homo sapiens genes, matched automatically to the figure's text: CAMP

Caption: Host-secreted melatonin effect on Plasmodium parasites. Melatonin is secreted in a circadian manner by the pineal gland. The melatonin released into the bloodstream interacts with the Plasmodium parasites in infected erythrocytes, triggering a signaling cascade. Melatonin binds to a still unidentified melatonin receptor in Plasmodium, activating PLC and resulting in the production of IP3 and DAG. IP3 then activates a yet unknown IP3 receptor (IP3R), resulting in the release of Ca2+ from the endoplasmic reticulum to the cytosol. Concurrently, melatonin enhances cAMP production by adenylyl cyclase, leading to PfPKA activation. Additionally, the kinase PfPK7 plays a role in the melatonin pathway, modulating the expression of genes involved in the ubiquitin–proteasome system and mitochondria division. The nuclear protein MORC is also associated with melatonin-regulated gene expression and chromatin structure organization. Similarly, PfeIK1 involved in the regulation of protein translation plays a central role in the melatonin signaling pathway in Plasmodium. All the signaling pathways activated by melatonin in the parasite lead to increased parasitemia and synchronization of the asexual blood stages inside the host. PLC—Phospholipase C; IP3—Inositol-1,4,5-triphosphate; DAG—Diacylglycerol; AC—Adenylyl cyclase; ER—Endoplasmic reticulum; 2-APB—2-Aminoethoxydiphenyl borate; PM—Parasite membrane; PVM—Parasitophorous vacuolar membrane; EM- Erythrocyte membrane
Paper: Melatonin as a Circadian Marker for Plasmodium Rhythms. Bárbara K. M. Dias, et al. Int J Mol Sci. 2024 Jul;25(14). PMC11277106, F1
Pathway figure: Host-secreted melatonin effect on Plasmodium parasites
